Curated chemical-gene interactions, Comparative Toxicogenomics Database
Organism: Rattus norvegicus

The compound results in increased expression of protein:
- Adrb1 (PMID 7586371)
- Ren (PMID 27428043)
- Sod2 (PMID 17324946)

The compound results in decreased expression of mRNA:
- Cyba, Ncf1 (PMID 17324946)

The compound results in decreased activity of protein:
- Ace (PMID 27428043)

The compound results in decreased expression of protein modified form:
- Agt (PMID 27428043)

The compound results in decreased expression of protein:
- Ncf1 (PMID 17324946)

Interactions in context:
- the compound inhibits the reaction [3-nitropropionic acid results in increased activity of ACHE protein] (PMID 25445565)
- the compound inhibits the reaction [Isoproterenol results in increased expression of AGT protein] (PMID 1534315)
- the compound inhibits the reaction [3-nitropropionic acid results in decreased activity of CAT protein] (PMID 25445565)
- [the compound co-treated with Eplerenone] results in decreased expression of CYBA mRNA (PMID 17324946)
- [the compound co-treated with Eplerenone] results in decreased expression of FN1 protein (PMID 17324946)
- [the compound co-treated with Eplerenone] results in decreased expression of NCF1 mRNA (PMID 17324946)
- [the compound co-treated with Eplerenone] results in decreased expression of NCF1 protein (PMID 17324946)
- the compound inhibits the reaction [SLC15A2 protein results in increased uptake of glycylsarcosine] (PMID 18713951)

Effects on cell and tissue processes:
- the compound inhibits the reaction [3-nitropropionic acid results in increased lipid oxidation], in Brain (PMID 25445565)
- the compound inhibits the reaction [3-nitropropionic acid results in decreased mitochondrial electron transport, cytochrome c to oxygen], in Brain (PMID 25445565)
- the compound inhibits the reaction [3-nitropropionic acid results in decreased mitochondrial electron transport, NADH to ubiquinone], in Brain (PMID 25445565)
- the compound inhibits the reaction [3-nitropropionic acid results in decreased mitochondrial electron transport, succinate to ubiquinone], in Brain (PMID 25445565)
- the compound results in decreased positive regulation of systemic arterial blood pressure, in Cardiovascular System (PMID 27428043)
- the compound results in decreased regulation of blood pressure, in Cardiovascular System (PMID 10988263)
- the compound results in decreased regulation of organ growth, in Heart Ventricles (PMID 10988263)

Compound: trandolapril (MeSH C052035)
